Reaction: H2O + 2-Methylbut-2-enoyl-CoA <-> Coenzyme A + 2-Methylbut-2-enoate (SABIO-RK)

Homo sapiens: acyl-CoA hydrolase (EC 3.1.2.20), ACOT13 (Q9NPJ3). Source: The mechanisms of human hotdog-fold thioesterase 2 (hTHEM2) substrate recognition and catalysis illuminated by a structure and function based analysis (PMID 19170545).
  - 2-Methylbut-2-enoyl-CoA + H2O => Coenzyme A + 2-Methylbut-2-enoate; rate law Michaelis-Menten; recombinant; pH 7.5, 25 °C; kcat 0.023 ± 0.001 s^-1, kcat/Km(2-Methylbut-2-enoyl-CoA) 190 M^-1 s^-1, Km(2-Methylbut-2-enoyl-CoA) 0.00012 ± 1e-05 M